# 9-Fluoro-11beta-hydroxy-A-norpregn-3(5)-ene-2,20-dione
KEGG compound C15065

Properties
- Formula: C20H27FO3
- Exact mass: 334.1944
- Mol weight: 334.42

Cross-references
- PubChem: 17396062
- ChEBI: 79585
- NIKKAJI: J2.791.803D
